Organism: Xylella fastidiosa (strain M12)

Sub-pathway: deamido-NAD(+) from nicotinate D-ribonucleotide
Step 1 of 1: Probable nicotinate-nucleotide adenylyltransferase, gene nadD (Xfasm12_1379), UniProt B0U379, EC 2.7.7.18
  nicotinate beta-D-ribonucleotide + ATP + H(+) = deamido-NAD(+) + diphosphate [RHEA:22860]
  Evidence for the pathway: by sequence model

Pathway: NAD(+) biosynthesis (cofactor biosynthesis) in Xylella fastidiosa (strain M12).
